MNXR118396: reaction in the MetaNetX namespace

Reaction: S-adenosyl-L-homocysteine (MNXM1102167) + H(+) (MNXM1) + rhamnetin (MNXM80770) = S-adenosyl-L-methionine (MNXM1363767) + quercetin (MNXM620)
Mass and charge balanced.
Compounds:
- S-adenosyl-L-homocysteine (MNXM1102167; chebi:57856), C14H20N6O5S, charge 0, SMILES NC1=NC=NC2=C1N=CN2[C@@H]1O[C@H](CSCC[C@H]([NH3+])C(=O)[O-])[C@@H](O)[C@H]1O
- H(+) (MNXM1; mnx:PROTON), H, charge 1, SMILES [H+]
- rhamnetin (MNXM80770; chebi:192706), C16H11O7, charge -1, SMILES COC1=CC2=C(C(=O)C([O-])=C(C3=CC(O)=C(O)C=C3)O2)C(O)=C1
- S-adenosyl-L-methionine (MNXM1363767; chebi:59789), C15H23N6O5S, charge 1, SMILES C[S+](CC[C@H]([NH3+])C(=O)[O-])C[C@H]1O[C@@H](N2C=NC3=C2N=CN=C3N)[C@H](O)[C@@H]1O
- quercetin (MNXM620; chebi:57694), C15H9O7, charge -1, SMILES O=C1C(O)=C(C2=CC(O)=C(O)C=C2)OC2=C1C(O)=CC([O-])=C2
EC numbers: 2.1.1

The same reaction in each source database:
- MetaCyc RXN-13906: S-adenosyl-L-methionine + quercetin => rhamnetin + S-adenosyl-L-homocysteine
- Rhea 73115: quercetin + S-adenosyl-L-methionine = rhamnetin + S-adenosyl-L-homocysteine + H(+)
- ModelSEED rxn41435: S-Adenosyl-L-methionine + Quercetin = S-Adenosyl-homocysteine + Rhamnetin
